Organism: Clostridium botulinum (strain Loch Maree / Type A3)

Sub-pathway: D-fructose 6-phosphate from N-acetylneuraminate
Step 5 of 5: Glucosamine-6-phosphate deaminase, gene nagB (CLK_2221), UniProt B1KZ07, EC 3.5.99.6
  alpha-D-glucosamine 6-phosphate + H2O = beta-D-fructose 6-phosphate + NH4(+) [RHEA:12172]
  Evidence for the pathway: by sequence model

Pathway: N-acetylneuraminate degradation (amino-sugar metabolism) in Clostridium botulinum (strain Loch Maree / Type A3).
